Organism: Burkholderia mallei (strain SAVP1)

Member: 3-demethoxyubiquinol 3-hydroxylase, gene coq7 (BMASAVP1_A0482), UniProt A1V0S8, EC 1.14.99.60
  a 5-methoxy-2-methyl-3-(all-trans-polyprenyl)benzene-1,4-diol + AH2 + O2 = a 3-demethylubiquinol + A + H2O [RHEA:50908]
  Cofactors: Fe cation
  Location: Cell membrane; Peripheral membrane protein
  Function: Catalyzes the hydroxylation of 2-nonaprenyl-3-methyl-6-methoxy-1,4-benzoquinol during ubiquinone biosynthesis.
  Evidence for the pathway: by sequence model
Member: Ubiquinone/menaquinone biosynthesis C-methyltransferase UbiE, gene ubiE (BMASAVP1_A2760), UniProt A1V753, EC 2.1.1.163, 2.1.1.201
  a 2-demethylmenaquinol + S-adenosyl-L-methionine = a menaquinol + S-adenosyl-L-homocysteine + H(+) [RHEA:42640]
  a 2-methoxy-6-(all-trans-polyprenyl)benzene-1,4-diol + S-adenosyl-L-methionine = a 5-methoxy-2-methyl-3-(all-trans-polyprenyl)benzene-1,4-diol + S-adenosyl-L-homocysteine + H(+) [RHEA:28286]
  Function: Methyltransferase required for the conversion of demethylmenaquinol (DMKH2) to menaquinol (MKH2) and the conversion of 2-polyprenyl-6-methoxy-1,4-benzoquinol (DDMQH2) to 2-polyprenyl-3-methyl-6-methoxy-1,4-benzoquinol (DMQH2).
  Evidence for the pathway: by sequence model
Regulator: Probable protein kinase UbiB, gene ubiB (BMASAVP1_A2757), UniProt A1V750, EC 2.7.-.-
  Location: Cell inner membrane; Single-pass membrane protein
  Function: Is probably a protein kinase regulator of UbiI activity which is involved in aerobic coenzyme Q (ubiquinone) biosynthesis.

Pathway: ubiquinone biosynthesis (cofactor biosynthesis) in Burkholderia mallei (strain SAVP1).
